Biosynthesis of Unsaturated Fatty Acids (SMP0002324, PW002403)

Organism: Saccharomyces cerevisiae
Category: Metabolite Pathway / Metabolic

Description:
The biosynthesis of unsaturated fatty acids begins with palmitic acid interacting with ATP and Coenzyme A through an acyl-CoA synthetase resulting in the release of AMP, diphosphate and palmitoyl-CoA. This compound then enters the cycle of unsaturated fatty acid elongation This cycle starts with the acyl-CoA reacting with a hydrogen ion and a malonyl-CoA through a 3-oxo-stearoyl-CoA synthase resulting in the release of a coenzyme A, a carbon dioxide molecule and a 3-oxoacyl-CoA. The 3-oxoacyl-CoA then reacts with a hydrogen ion and an NADPH through a 3-oxoacyl-CoA reductase resulting in the release of an NADP and a (3R)-3-hydroxy-acyl-CoA. The resulting compound then reacts with a trans-2-enoyl-CoA hydratase 2 resulting in the release of water and trans-2,3-dehydroacyl-CoA. This compound then reacts with a hydrogen ion and an NADPH through an enoyl-CoA reductase resulting in the release of a NADP and a new acyl-CoA. The cycle goes from palmitoyl-CoA-->stearoyl-CoA-->eicosanoyl-CoA-->docosanoyl-CoA-->tetracosanoyl-CoA-->hexacosanoyl-CoA. The long-chain fatty acids are then incorporated into the sphingolipid pathway. The long-chain fatty acid reacts with a phytosphingosine through a ceramide synthase resulting in the release of a hydrogen ion, a coenzyme A, and an N-acyl-phytosphinganine.

Reactions:
1. Adenosine triphosphate + Coenzyme A + Palmitic acid => Adenosine monophosphate + Palmityl-CoA + Pyrophosphate; catalysed by Acyl-CoA synthase (FAA1, FAA3, FAT1, FAA4, FAA2); EC 6.2.1.3; in Cytosol
2. Palmityl-CoA + Hydrogen Ion + L-Serine => Coenzyme A + Carbon dioxide + 3-Dehydrosphinganine; catalysed by Serine palmitoyltransferase 1 (LCB1); EC 2.3.1.50
3. Hydrogen Ion + NADPH + 3-Dehydrosphinganine => Sphinganine + NADP; catalysed by 3-ketosphinganine reductase (TSC10); EC 1.1.1.102
4. Sphinganine + 2 Hydrogen Ion + Oxygen + ferrocytochrome b5 => Water + Phytosphingosine + ferricytochrome b5; catalysed by dihydrosphingosine C-4 hydroxylase (SUR2); EC 1.-.-.-
5. Malonyl-CoA + Palmityl-CoA + Hydrogen Ion => Coenzyme A + 3-Oxooctadecanoyl-CoA + Carbon dioxide; catalysed by 3-ketoacyl-CoA synthase ELO1 (ELO1); EC 2.3.1.199; in Cytosol
6. 3-Oxooctadecanoyl-CoA + Hydrogen Ion + NADPH => NADP + (3R)-3-hydroxy-stearoyl-CoA; catalysed by 3-oxoacyl-[acyl-carrier-protein] reductase (OAR1); EC 1.1.1.100; in Cytosol
7. (3R)-3-hydroxy-stearoyl-CoA => (2E)-Octadecenoyl-CoA + Water; catalysed by Peroxisomal hydratase-dehydrogenase-epimerase (FOX2); EC 4.2.1.119,1.1.1.n12; in Cytosol
8. (2E)-Octadecenoyl-CoA + Hydrogen Ion + NADPH => Stearoyl-CoA + NADP; catalysed by 2-enoyl thioester reductase (ETR1); EC 1.3.1.10,1.3.1.38; in Cytosol
9. Stearoyl-CoA + Water => Coenzyme A + Hydrogen Ion + Stearic acid; catalysed by Peroxisomal acyl-coenzyme A thioester hydrolase 1 (TES1); EC 3.1.2.2; in Cytosol
10. Malonyl-CoA + Hydrogen Ion + Stearoyl-CoA => Coenzyme A + 3-oxoicosanoyl-CoA + Carbon dioxide; catalysed by 3-ketoacyl-CoA synthase ELO1 (ELO1); in Cytosol
11. 3-oxoicosanoyl-CoA + Hydrogen Ion + NADPH => NADP + (3R)-3-hydroxy-arachidoyl-CoA; catalysed by 3-oxoacyl-[acyl-carrier-protein] reductase (OAR1)
12. (3R)-3-hydroxy-arachidoyl-CoA => Water + (2E)-eicosenoyl-CoA; catalysed by Peroxisomal hydratase-dehydrogenase-epimerase (FOX2)
13. Hydrogen Ion + (2E)-eicosenoyl-CoA + NADPH => Eicosanoyl-CoA + NADP; catalysed by 2-enoyl thioester reductase (ETR1)
14. Eicosanoyl-CoA + Hydrogen Ion + Malonyl-CoA => Coenzyme A + Carbon dioxide + 3-oxodocosanoyl-CoA; catalysed by 3-ketoacyl-CoA synthase ELO1 (ELO1)
15. Hydrogen Ion + 3-oxodocosanoyl-CoA + NADPH => (3R)-3-hydroxy-docosanoyl-CoA + NADP; catalysed by 3-oxoacyl-[acyl-carrier-protein] reductase (OAR1)
16. (3R)-3-hydroxy-docosanoyl-CoA => Water + trans-docos-2-enoyl-CoA; catalysed by Peroxisomal hydratase-dehydrogenase-epimerase (FOX2)
17. trans-docos-2-enoyl-CoA + Hydrogen Ion + NADPH => NADP + Docosanoyl-CoA; catalysed by 2-enoyl thioester reductase (ETR1)
18. Hydrogen Ion + Docosanoyl-CoA + Malonyl-CoA => Coenzyme A + 3-oxotetracosanoyl-CoA + Carbon dioxide; catalysed by 3-ketoacyl-CoA synthase ELO1 (ELO1)
19. Hydrogen Ion + 3-oxotetracosanoyl-CoA + NADPH => (3R)-hydroxytetracosanoyl-CoA + NADP; catalysed by 3-oxoacyl-[acyl-carrier-protein] reductase (OAR1)
20. (3R)-hydroxytetracosanoyl-CoA => (2E)-lignocerenoyl-CoA + Water; catalysed by Peroxisomal hydratase-dehydrogenase-epimerase (FOX2)
21. (2E)-lignocerenoyl-CoA + Hydrogen Ion + NADPH => Tetracosanoyl-CoA + NADP; catalysed by 2-enoyl thioester reductase (ETR1)
22. Tetracosanoyl-CoA + Hydrogen Ion + Malonyl-CoA => Coenzyme A + 3-oxohexacosanoyl-CoA + Carbon dioxide; catalysed by 3-ketoacyl-CoA synthase ELO1 (ELO1)
23. 3-oxohexacosanoyl-CoA + Hydrogen Ion + NADPH => (3R)-hydroxyhexacosanoyl-CoA + NADP; catalysed by 3-oxoacyl-[acyl-carrier-protein] reductase (OAR1)
24. (3R)-hydroxyhexacosanoyl-CoA => Water + (2E)-cerotenoyl-CoA; catalysed by Peroxisomal hydratase-dehydrogenase-epimerase (FOX2)
25. Hydrogen Ion + (2E)-cerotenoyl-CoA + NADPH => Hexacosanoyl-CoA + NADP; catalysed by 2-enoyl thioester reductase (ETR1)
26. Hexacosanoyl-CoA + Phytosphingosine => Coenzyme A + Hydrogen Ion + N-hexacosanoyl-C20-4-hydroxysphinganine; catalysed by Ceramide synthase subunit LIP1 (LIP1)

Linked pathways:
Endocytosis

Proteins:
3-ketoacyl-CoA synthase ELO1 (ELO1, P39540); Long-chain-fatty-acid--CoA ligase 2 (FAA2, P39518); Serine palmitoyltransferase 1 (LCB1, P25045); 3-ketosphinganine reductase (TSC10, P38342); dihydrosphingosine C-4 hydroxylase (SUR2, P38992); Peroxisomal hydratase-dehydrogenase-epimerase (FOX2, Q02207); 3-oxoacyl-[acyl-carrier-protein] reductase (OAR1, P35731); Peroxisomal acyl-coenzyme A thioester hydrolase 1 (TES1, P41903); 2-enoyl thioester reductase (ETR1, P38071); long chain fatty acyl:CoA synthetase (FAA4, P47912); Very long-chain fatty acid transport protein (FAT1, P38225); Long-chain-fatty-acid--CoA ligase 3 (FAA3, P39002); Long-chain-fatty-acid--CoA ligase 1 (FAA1, P30624); Ceramide synthase subunit LIP1 (LIP1, A6ZN14); ferrocytochrome b5

Metabolites:
(2E)-Octadecenoyl-CoA; (2E)-cerotenoyl-CoA; (2E)-eicosenoyl-CoA; (2E)-lignocerenoyl-CoA; (3R)-3-hydroxy-arachidoyl-CoA; (3R)-3-hydroxy-docosanoyl-CoA; (3R)-3-hydroxy-stearoyl-CoA; (3R)-hydroxyhexacosanoyl-CoA; (3R)-hydroxytetracosanoyl-CoA; 3-Dehydrosphinganine; 3-Oxooctadecanoyl-CoA; 3-oxodocosanoyl-CoA; 3-oxohexacosanoyl-CoA; 3-oxoicosanoyl-CoA; 3-oxotetracosanoyl-CoA; Adenosine monophosphate; Adenosine triphosphate; Carbon dioxide; Coenzyme A; Docosanoyl-CoA; Eicosanoyl-CoA; Hexacosanoyl-CoA; Hydrogen Ion; L-Serine; Malonyl-CoA; N-hexacosanoyl-C20-4-hydroxysphinganine; NADP; NADPH; Oxygen; Palmitic acid; Palmityl-CoA; Phytosphingosine; Pyrophosphate; Sphinganine; Stearic acid; Stearoyl-CoA; Tetracosanoyl-CoA; Water; ferricytochrome b5; trans-docos-2-enoyl-CoA

References:
PMID 12452424, PMID 12069845, PMID 12484746, PMID 16730802, PMID 16980694, PMID 11113186, PMID 16950653, PMID 7962057, PMID 8027063, PMID 10092594, PMID 11330035, PMID 8206942, PMID 22493507, PMID 8702485, PMID 7754713, PMID 8641269, PMID 7988550, PMID 9169868, PMID 9079682